Drug group: Tridihexethyl
KEGG drug group DG00037

[Class]
  Neuropsychiatric agent
  DG01491  Muscarinic cholinergic receptor antagonist

[Members]
  C07861  Tridihexethyl
  D00723  Tridihexethyl chloride (BAN)

[Comment]
  ATC code: A03AB08
